Biphasic Continuous Esterification of Choline Chloride‐Based Deep Eutectic Solvents using ICHEM Technology: A Step toward New Hydrotropes with Potential Anticorrosive Properties
Biphasic Continuous Esterification of Choline Chloride‐Based Deep Eutectic Solvents using ICHEM Technology: A Step toward New Hydrotropes with Potential Anticorrosive Properties. Qing Liu, et al. Chemistry. 2025 Aug 14;31(52). PMC12444739, S1

General scheme for deep eutectic solvent esterification using ICHEM technology compared with conventional pathway
